SMC5/6
Signalling relations curated in SPIKE. Organism: Homo sapiens.
involved in the cellular response to DNA damage

MOLECULAR AND CELLULAR BIOLOGY, Feb. 2008, p. 1197.1206

Complex with members: SMC5, SMC6, NSMCE1, NSMCE2, NSMCE3, NSMCE4A
Upstream: DSB activates (+) SMC5/6 by physical interaction, acting on SMC6 [De Piccoli 2009, PMID 19308705]